Causal activity model. Organism: Danio rerio.

1. activity of nobox [mutant phenotype: PMID 35157068]
   is causally upstream of or within regulation of female gonad development [mutant phenotype: PMID 35157068]
2. activity of nobox [mutant phenotype: PMID 35157068]
   is causally upstream of or within regulation of ovarian follicle development [mutant phenotype: PMID 35157068]
Other statements:
- molecular_function
- nobox
- regulation of female gonad development
- regulation of ovarian follicle development

Gene products: nobox

Model: Regulation of female gonad development enabled by nobox Drer